Subunit: ASMTL
Organism: Homo sapiens

Complexes listed under this subunit:
- ASMTL x2 [PDB; PDB:6xi5, PDB:2p5x, PDB:6xi4]